# Eicosapentaenoic acid
Organism: Homo sapiens

Receptors in cell-cell communication lists:
- FFAR4 (Free fatty acid receptor 4): listed by MEBOCOST, MetaLinksDB; metabolite receptor; metabolite binding; score 911; PMID 27489163
- ABCA1 (Phospholipid-transporting ATPase ABCA1): listed by MetaLinksDB; metabolite activation; score 900
- ABCB4 (Phosphatidylcholine translocator ABCB4): listed by MetaLinksDB; metabolite activation; score 900
- FFAR1 (Free fatty acid receptor 1): listed by MetaLinksDB; metabolite binding; score 800; metabolite activation
- GRM1 (Metabotropic glutamate receptor 1): listed by MetaLinksDB; metabolite binding; score 800
- PPARD (Peroxisome proliferator-activated receptor delta): listed by MetaLinksDB; metabolite binding; score 958; metabolite activation
- PPARG (Peroxisome proliferator-activated receptor gamma): listed by MetaLinksDB; metabolite binding; score 922; metabolite activation
- RXRA (Retinoic acid receptor RXR-alpha): listed by MetaLinksDB; metabolite binding; score 900
- SLC27A1 (Long-chain fatty acid transport protein 1): listed by MetaLinksDB; metabolite activation; score 900
- SLC8A1 (Sodium/calcium exchanger 1): listed by MetaLinksDB; metabolite inhibition; score 800
- TAS1R2 (Taste receptor type 1 member 2): listed by MetaLinksDB; metabolite binding; score 800
- TAS1R3 (Taste receptor type 1 member 3): listed by MetaLinksDB; metabolite binding; score 800
- TNFRSF21 (Tumor necrosis factor receptor superfamily member 21): listed by MetaLinksDB; metabolite activation; score 900
- TRPV1 (Transient receptor potential cation channel subfamily V member 1): listed by MetaLinksDB; metabolite activation; score 800